# NeuGc-alpha2->8NeuGc2->3Gal-beta1->4Glc-beta1->1'Cer
KEGG compound C06297
Also called: NeuGc-alpha2->8NeuGc2->3LacCer

[Properties]
- Formula: C53H90N3O31R

[Comment]
- Same as: G00453

[Cross-references]
- PubChem: 8534
